# NAT10 (N-acetyltransferase 10)

Organism: Homo sapiens
Source: PhosphoSitePlus regulatory sites

Modified sites with a known effect (1):
- K426 acetylation: TGRSLSLkLIQQLRQ | domain Helicase_RecD | function: enzymatic activity, induced | process: transcription, induced | PMID 27993683

Protein type: ACETYLTRANSFERASE; Acetyltransferase; EC 2.3.1.-; Nucleolus
UniProt: Q9H0A0
